Organism: Homo sapiens

Receptors in cell-cell communication lists:
S1PR1 (Sphingosine 1-phosphate receptor 1): listed by Pavlicev 2017
S1PR2 (Sphingosine 1-phosphate receptor 2): listed by Pavlicev 2017
S1PR3 (Sphingosine 1-phosphate receptor 3): listed by Pavlicev 2017
S1PR4 (Sphingosine 1-phosphate receptor 4): listed by Pavlicev 2017
S1PR5 (Sphingosine 1-phosphate receptor 5): listed by Pavlicev 2017

Ligand: ASAH2B
Protein name: Putative inactive neutral ceramidase B